Early-life stromal estrogen receptor activation by endocrine disrupting chemicals in the mammary gland leading to enhanced cancer risk
Adverse outcome pathway 295, AOP-Wiki. Short name: Early-life stromal ER-activation by EDCs leads to mammary cancer risk
OECD status: Under Development

Abstract:
This adverse outcome pathway (AOP) links gestational EDC exposure to enhanced breast cancer risk. The molecular initiating event (MIE) is gestational estrogen receptor (ER) activation; particularly, stromal activation at in utero time of exposure. The ER is a master transcriptional regulator, with proliferation as its primary effect, and is the main mediator of breast development [24, 25]. Human-relevant EDC exposure triggers transcriptional activity that promotes altered signaling between the epithelial and stromal tissue compartments leading to disrupted tensional homeostasis [26] and tissue architecture. Inflammation and altered cellular differentiation are major cell- and tissue-level key events (KEs) mediating these disruptions. The pathway converges on the following mammary gland adverse outcomes (AOs) at the tissue- and organ-levels: altered density, structure and hormone sensitivity along with hyperplasia. Epigenetic alterations are a cellular-level AO that propagate gestational EDC exposure to later-life risk through cellular memory that directs ER-mediated gene expression and altered mammary development. Risk of tumorigenesis follows from these AOs.
The industrial estrogen, bisphenol A (BPA) is one of the most data-rich chemicals related to breast cancer and altered mammary gland development [11]. As such, studies in model rodent strains following gestational EDC exposure to bisphenol A (BPA) or DES provide experimental support for this AOP and human-relevance. A thorough search of the literature yielded experimental evidence for this AOP as directed by a mix of natural and MeSH term search logic specifying rodents and non-human primates (population); human-relevant, in utero exposure to BPA or DES (exposure); and mammary gland AOs (outcome) [27-32] (see PECO statement, Table 1 below). Most studies investigating EDC-effects on mammary development heavily describe altered growth and structure, resulting in limited mechanistic understanding. This AOP integrates knowledge and tools from investigations of established breast cancer risk factors such as density and obesity to enhance understanding of the molecular- and cellular-driven etiologies of altered mammary structure and growth. Integrating this knowledge promotes the development of in vitro assays capable of predicting high-risk phenotypes and offers efficient alternatives to in vivo mammary gland evaluation. Ultimately, making these links in the knowledge base will improve screening to identify chemicals that act on gestational development and will more specifically target chemical contributions to later-life breast cancer risk in toxicity testing. Productive intermediate testing endpoints would follow ER-binding, -activation and steroidogenesis (OECD TG-455; EDSP TG-890[33, 34]), precede carcinogenicity (OECD TG-451, and -453) and connect these with EDC-effects on breast cancer due to prenatal exposure (OECD TG-414, -415, -416, -422, -443). This AOP will also describe ‘missed opportunities’ in the existing evidence; not reporting or measuring traditional toxicity testing endpoints, like uterine weight and body weight alongside more sensitive mammary gland growth and structural changes. Failure to do this in parallel within the same study undermines the sensitivity of these endpoints to predict later-life breast cancer risk.
Table 1. PECO statement [27, 28]. A statement of the Population, Exposure, Comparators and Outcomes was prepared to direct objective experimental study collection for this AOP synthesis on breast cancer risk from early-life EDC exposure. The Organization for Economic Co-operation and Development does not cite systematic review methods or objective identification of included evidence in its guidance for AOP development. A narrowed survey of review articles in PubMed, published after 2006 and until November 2018, was performed to assess the state of mechanistic evidence connecting EDC exposure to breast cancer risk and altered mammary gland growth and structure. This step assisted problem formulation by situating human-relevant EDC exposures in the hallmarks of cancer via ‘important reviews.’ There were no systematic reviews. This initial survey of the review literature assisted search logic development and supported an initial sketch of the AOP.
INCLUSION CRITERIA | EXCLUSION CRITERIA
Population (Experimental animal, in vivo studies) Female laboratory rodents Female laboratory non-human primates | Human and non-rodent animals and organisms, including wildlife, aquatic species and plants Males
Exposure Human-relevant exposure to BPA, related BPA analogues or DES In utero exposure. In utero exposure is a requirement but studies that extend exposure to the perinatal period are also included Exposure to controlled doses of BPA via an exposure method (e.g. – diet, drinking water, gavage, injection) | High-dose or pharmacological-dose exposures to BPA or DES Any other EDC Exposure to chemical mixtures in animals Exposures during other developmental windows of risk
Comparators Vehicle-only, concurrently run treatment controls | No controls Historical controls
Outcomes Determination of mammary gland disruption via any methodology intended to address mechanisms mapped in the AOP (see Figure ) including to alterations of tissue density, epigenetics, gland morphology, hormone sensitivity and hyperplasia as precursors to tumorigenesis Assessed in virgin, female laboratory rodents or non-human primates at any stage-of-life (e.g. - postnatal, pubertal or adult development) Uterine weight Body weight | Any other organs Any other stage-of-life
Publication parameters Peer-reviewed Original data Studies must be published in English | Non-peer reviewed; gray literature (e.g. - conference presentations or other studies published in abstract form only, grant awards/ proposals and theses/ dissertations Retracted articles Review articles (only considered for the initial survey of available mechanistic data)

No key events are listed yet.

Background:
Breast cancer risk background: Breast cancer is a significant health concern as the second leading cause of death in women [1]. Only 5-10% of breast cancers are attributable to genetic predisposition and substantial evidence indicates many lifestyle and environmental factors contribute to lifetime risk [2-5]. Early-life developmental disruption by hormone-like, or endocrine disrupting chemicals (EDCs), heightens age-related breast cancer risk. A human model of this disruption emerges from the treatment of pregnant women with synthetic estrogen, diethylstilbestrol (DES), beginning in the 1940’s with the intent to prevent miscarriages. This practice ceased when women exposed in gestation – “DES Daughters” – had a 40x increased incidence of cervical and vaginal cancers [6, 7], highlighting in utero development as a critical window of exposure. The later finding that “DES Daughters” also had a 2-fold increased incidence of breast cancer only detected in women ≥30 years post-exposure, underscores the latency of this disruption in causing disease [7-9]. Studies of the reproductive tract and mammary gland of rodent models have recapitulated these increased risks [10-12]. While synthetic estrogens are no longer prescribed to pregnant women, human biomonitoring data show widespread exposure to EDCs that include weak estrogens [13, 14] and their ability to cross the placental barrier [14-18]. Many EDCs are present at human-relevant exposures in the environment, but these chemicals can act together on the same adverse health outcomes [19], including estrogen action as a relevant target for breast cancer [20-23]. Taken together, this evidence raises concerns that early-life EDC exposure enhances later-life breast cancer risk.

References:
1. Siegel, R.L., K.D. Miller, and A. Jemal, Cancer Statistics, 2017. CA Cancer J Clin, 2017. 67(1): p. 7-30.
2. Kim, B.J. and S.H. Kim, Prediction of inherited genomic susceptibility to 20 common cancer types by a supervised machine-learning method. Proc Natl Acad Sci U S A, 2018. 115(6): p. 1322-1327.
3. Lichtenstein, P., et al., Environmental and heritable factors in the causation of cancer--analyses of cohorts of twins from Sweden, Denmark, and Finland. N Engl J Med, 2000. 343(2): p. 78-85.
4. Foulkes, W.D., Inherited susceptibility to common cancers. N Engl J Med, 2008. 359(20): p. 2143-53.
5. Peto, J., et al., Prevalence of BRCA1 and BRCA2 gene mutations in patients with early-onset breast cancer. J Natl Cancer Inst, 1999. 91(11): p. 943-9.
6. Herbst, A.L. and R.E. Scully, Adenocarcinoma of the vagina in adolescence. A report of 7 cases including 6 clear-cell carcinomas (so-called mesonephromas). Cancer, 1970. 25(4): p. 745-57.
7. Hatch, E.E., et al., Cancer risk in women exposed to diethylstilbestrol in utero. Jama, 1998. 280(7): p. 630-4.
8. Hoover, R.N., et al., Adverse health outcomes in women exposed in utero to diethylstilbestrol. N Engl J Med, 2011. 365(14): p. 1304-14.
9. Palmer, J.R., et al., Prenatal diethylstilbestrol exposure and risk of breast cancer. Cancer Epidemiol Biomarkers Prev, 2006. 15(8): p. 1509-14.
10. Newbold, R.R., W.N. Jefferson, and E. Padilla-Banks, Long-term adverse effects of neonatal exposure to bisphenol A on the murine female reproductive tract. Reprod Toxicol, 2007. 24(2): p. 253-8.
11. Soto, A.M., et al., Does cancer start in the womb? altered mammary gland development and predisposition to breast cancer due to in utero exposure to endocrine disruptors. J Mammary Gland Biol Neoplasia, 2013. 18(2): p. 199-208.
12. Boylan, E.S. and R.E. Calhoon, Transplacental action of diethylstilbestrol on mammary carcinogenesis in female rats given one or two doses of 7,12-dimethylbenz(a)anthracene. Cancer Res, 1983. 43(10): p. 4879-84.
13. Calafat, A.M., et al., Exposure of the U.S. population to bisphenol A and 4-tertiary-octylphenol: 2003-2004. Environ Health Perspect, 2008. 116(1): p. 39-44.
14. Woodruff, T.J., A.R. Zota, and J.M. Schwartz, Environmental chemicals in pregnant women in the United States: NHANES 2003-2004. Environ Health Perspect, 2011. 119(6): p. 878-85.
15. Gerona, R.R., et al., Bisphenol-A (BPA), BPA glucuronide, and BPA sulfate in midgestation umbilical cord serum in a northern and central California population. Environ Sci Technol, 2013. 47(21): p. 12477-85.
16. Chen, M., et al., Determination of bisphenol-A levels in human amniotic fluid samples by liquid chromatography coupled with mass spectrometry. J Sep Sci, 2011. 34(14): p. 1648-55.
17. Balakrishnan, B., et al., Transfer of bisphenol A across the human placenta. Am J Obstet Gynecol, 2010. 202(4): p. 025.
18. Nishikawa, M., et al., Placental transfer of conjugated bisphenol A and subsequent reactivation in the rat fetus. Environ Health Perspect, 2010. 118(9): p. 1196-203.
19. Goodson, W.H., 3rd, et al., Assessing the carcinogenic potential of low-dose exposures to chemical mixtures in the environment: the challenge ahead. Carcinogenesis, 2015. 36(1).
20. Dairkee, S.H., et al., A Ternary Mixture of Common Chemicals Perturbs Benign Human Breast Epithelial Cells More Than the Same Chemicals Do Individually. Toxicol Sci, 2018. 165(1): p. 131-144.
21. Goodson, W.H., 3rd, et al., Activation of the mTOR pathway by low levels of xenoestrogens in breast epithelial cells from high-risk women. Carcinogenesis, 2011. 32(11): p. 1724-33.
22. Silva, E., N. Rajapakse, and A. Kortenkamp, Something from "nothing"--eight weak estrogenic chemicals combined at concentrations below NOECs produce significant mixture effects. Environ Sci Technol, 2002. 36(8): p. 1751-6.
23. Charles, G.D., et al., Analysis of the interaction of phytoestrogens and synthetic chemicals: an in vitro/in vivo comparison. Toxicol Appl Pharmacol, 2007. 218(3): p. 280-8.
24. Couse, J.F., et al., Tissue distribution and quantitative analysis of estrogen receptor-alpha (ERalpha) and estrogen receptor-beta (ERbeta) messenger ribonucleic acid in the wild-type and ERalpha-knockout mouse. Endocrinology, 1997. 138(11): p. 4613-21.
25. Feng, Y., et al., Estrogen receptor-alpha expression in the mammary epithelium is required for ductal and alveolar morphogenesis in mice. Proc Natl Acad Sci U S A, 2007. 104(37): p. 14718-23.
26. Northey, J.J., L. Przybyla, and V.M. Weaver, Tissue Force Programs Cell Fate and Tumor Aggression. Cancer Discov, 2017. 7(11): p. 1224-1237.
27. Vandenberg, L.N., et al., A proposed framework for the systematic review and integrated assessment (SYRINA) of endocrine disrupting chemicals. Environ Health, 2016. 15(1): p. 016-0156.
28. Rochester, J.R., A.L. Bolden, and C.F. Kwiatkowski, Prenatal exposure to bisphenol A and hyperactivity in children: a systematic review and meta-analysis. Environ Int, 2018. 114: p. 343-356.
29. Lewis, S.J., et al., Developing the WCRF International/University of Bristol Methodology for Identifying and Carrying Out Systematic Reviews of Mechanisms of Exposure-Cancer Associations. Cancer Epidemiol Biomarkers Prev, 2017. 26(11): p. 1667-1675.
30. Ertaylan, G., et al., A Comparative Study on the WCRF International/University of Bristol Methodology for Systematic Reviews of Mechanisms Underpinning Exposure-Cancer Associations. Cancer Epidemiol Biomarkers Prev, 2017. 26(11): p. 1583-1594.
31. Kushman, M.E., et al., A systematic approach for identifying and presenting mechanistic evidence in human health assessments. Regul Toxicol Pharmacol, 2013. 67(2): p. 266-77.
32. Higgins, J.P.T.a.G.S., Cochrane Handbook for Systematic Reviews of Interventions. Vol. Version 5.1.0 [updated March 2011]. 2011: The Cochrane Collaboration, 2011.
33. OECD, Test No. 455: Performance-Based Test Guideline for Stably Transfected Transactivation In Vitro Assays to Detect Estrogen Receptor Agonists and Antagonists. 2016.
34. EPA, Endocrine Disruptor Screening Program Tier 1 Assays: Considerations for Use in Human Health and Ecological Risk Assessments, O.o.C.S.a.P.a.P.O.a.O.o.P.P. (OPP), Editor. 2013, Environmental Protection Agency: Washington, DC 20460.